Ortholog: dual specificity protein phosphatase 9
KEGG ortholog K18498
Symbol: DUSP9, MKP4
EC: 3.1.3.16, 3.1.3.48

Pathways
- MAPK signaling pathway (map04010)
- Signaling pathways regulating pluripotency of stem cells (map04550)

Functional classification
- KEGG Orthology (KO) > Brite Hierarchies > Protein families: metabolism > Protein phosphatases and associated proteins
- Enzymes > 3. Hydrolases > 3.1  Acting on ester bonds > 3.1.3  Phosphoric-monoester hydrolases > 3.1.3.16  protein-serine/threonine phosphatase
- Enzymes > 3. Hydrolases > 3.1  Acting on ester bonds > 3.1.3  Phosphoric-monoester hydrolases > 3.1.3.48  protein-tyrosine-phosphatase
- Protein phosphatases and associated proteins > Protein tyrosine phosphatases (PTPs) > Class I PTPs (Dual specificity phosphatases) > MAPK phosphatases

Genes in model organisms
- Homo sapiens (human): DUSP9
- Mus musculus (house mouse): Dusp9
- Rattus norvegicus (rat): Dusp9

Cross-references
- GO: 0017017 0004725

References
- Christie GR et al. The dual-specificity protein phosphatase DUSP9/MKP-4 is essential for placental function but is not required for normal embryonic development. Mol Cell Biol 25:8323-33 (2005) doi:10.1128/MCB.25.18.8323-8333.2005
